EC 3.1.1.3: triacylglycerol lipase (BRENDA) (part 20 of 23)
Reaction: triacylglycerol + H2O = diacylglycerol + a carboxylate

Protein in Thermus thermophilus: studied in [Fucinos 2005]
Substrates and products in Thermus thermophilus: 4-nitrophenyl laurate + H2O -> 4-nitrophenol + laurate [Fucinos 2005]
Specific activity in Thermus thermophilus: 0.076 µmol/min/mg (partially purified enzyme) [Fucinos 2005]
Localisation in Thermus thermophilus: extracellular [Fucinos 2005]
Subunits in Thermus thermophilus: oligomer (x * 34000, SDS-PAGE) [Fucinos 2005]
Molecular weight in Thermus thermophilus: 34000 Da (x * 34000, SDS-PAGE) [Fucinos 2005]
pH optimum in Thermus thermophilus: 10 [Fucinos 2005]
pH range in Thermus thermophilus: 5-10 (and above, activity progressively increases from pH 5.0 to pH 10.0) [Fucinos 2005]
Temperature optimum in Thermus thermophilus: 80 °C [Fucinos 2005]
Temperature range in Thermus thermophilus: 40-90 °C [Fucinos 2005]
Thermal stability in Thermus thermophilus: 85 °C (partially purified enzyme, stable) [Fucinos 2005]
Organic solvents in Thermus thermophilus: isopropanol (4 h, completely stable in 80% at 30°C) [Fucinos 2005]
Purification in Thermus thermophilus: extracellular enzymes partially over 4.1fold by ammonium sulfate and sodium cholate treatment, ethanol/ether precipitation, and hydrophobic interaction chromatography [Fucinos 2005]
Names used in Thermus thermophilus: BTL2 lipase [Fucinos 2005]; lipase [Fucinos 2005]

Protein in Helianthus annuus: studied in [Sagiroglu 2005]
Substrates and products in Helianthus annuus: triacylglycerol + H2O -> diacylglycerol + a carboxylate (the seed enzyme shows a preference for triglyceride with natural monounsaturated fatty acids) [Sagiroglu 2005]
KM in Helianthus annuus: kinetics [Sagiroglu 2005]
Specific activity in Helianthus annuus: optimal assay time is 5 min [Sagiroglu 2005]
Source tissue in Helianthus annuus: seed [Sagiroglu 2005]
Subunits in Helianthus annuus: monomer (1 * 22000) [Sagiroglu 2005]
Molecular weight in Helianthus annuus: 22000 Da (1 * 22000) [Sagiroglu 2005]
pH optimum in Helianthus annuus: 7.5 [Sagiroglu 2005]
Temperature optimum in Helianthus annuus: 50 °C [Sagiroglu 2005]
pI in Helianthus annuus: 8 [Sagiroglu 2005]
pH stability in Helianthus annuus: stable at alkaline pH [Sagiroglu 2005]
Thermal stability in Helianthus annuus: 35-50 °C (stable) [Sagiroglu 2005]
Storage in Helianthus annuus: the purified enzyme stable for about 4 months [Sagiroglu 2005]
Purification in Helianthus annuus: native enzyme from seed extract supernatant, by salt preciptation fractionation, dialysis of cellulose membrane, and gel filtration [Sagiroglu 2005]
Names used in Helianthus annuus: lipase [Sagiroglu 2005]

Protein in Homarus americanus: studied in [Cherif 2007]
Substrates and products in Homarus americanus: olive oil + H2O -> ? [Cherif 2007]; tributyrin + H2O -> dibutyrin + butyrate [Cherif 2007]
Inhibitors (-) in Homarus americanus: sodium deoxycholate (the enzyme is inhibited by bile salts) [Cherif 2007]
Specific activity in Homarus americanus: 500 µmol/min/mg (purified native enzyme) [Cherif 2007]
Source tissue in Homarus americanus: digestive gland [Cherif 2007]; hepatopancreas [Cherif 2007]
Subunits in Homarus americanus: x * 65000, SDS-PAGE [Cherif 2007]
Molecular weight in Homarus americanus: 65000 Da (x * 65000, SDS-PAGE) [Cherif 2007]
pH optimum in Homarus americanus: 8 (assay at) [Cherif 2007]
Temperature optimum in Homarus americanus: 60 °C [Cherif 2007]
Temperature range in Homarus americanus: 37-60 °C (10% of maximal activity at 37°C, maximal activity at 60°C, complete inactivation at 65°C) [Cherif 2007]
Purification in Homarus americanus: native enzyme 165fold from hepatopancreas by heat treatment, ammonium sulfate fractionation, gel filtration, anion exchange chromatography, and a second gel filtration step [Cherif 2007]
Names used in Homarus americanus: CDL [Cherif 2007]; crab digestive lipase [Cherif 2007]

Protein in Thermobifida fusca: TfH (Q47RJ6), Tfu_0882 (Q47RJ7) (TfH (Q47RJ6): Tfu_0883; Tfu_0882 (Q47RJ7): Tfu_0882) [Chen 2008b]
Substrates and products in Thermobifida fusca: p-nitrophenyl butyrate + H2O -> p-nitrophenol + butyrate [Chen 2008b]; triolein + H2O -> 1,2-diolein + oleate [Chen 2008b]
Variants in Thermobifida fusca: S170A (mutation of the putative catalytic serine to alanine completely eliminates activity) [Chen 2008b]; S188A (mutation of the putative catalytic serine to alanine completely eliminates activity) [Chen 2008b]
Molecular weight in Thermobifida fusca: 29000 Da (SDS-PAGE analysis of proteins in the culture supernatant clearly indicates that a polypeptide of 29 kDa is the major protein induced by cutin, suggesting that it might be a candidate for cutinase protein) [Chen 2008b]
pH optimum in Thermobifida fusca: 8 [Chen 2008b]
pH range in Thermobifida fusca: 6-9 (pH dependence of enzyme activity is determined between pH 6.0 and 9.0) [Chen 2008b]
Temperature optimum in Thermobifida fusca: 60 °C [Chen 2008b]
Temperature range in Thermobifida fusca: 20-70 °C (temperature dependence of enzyme activity is determined between 20 and 70°C) [Chen 2008b]
Thermal stability in Thermobifida fusca: 40-60 °C (thermostability is evaluated at both 40 and 60°C. Activity increases initially during incubation at both temperatures. It exhibits superior thermostability, with residual activities of over 80% after 160 h at 40°C or over 50% after 40 h at 60°C) [Chen 2008b]
Cloning in Thermobifida fusca: cloned and overexpressed in Escherichia coli cells [Chen 2008b]
Purification in Thermobifida fusca: ammonium sulfate precipitation, hydrophobic interaction (phenyl Sepharose), and anion exchange (DEAE-Sepharose) chromatography [Chen 2008b]
Names used in Thermobifida fusca: cutinase [Chen 2008b]; pNPB hydrolase [Chen 2008b]

Protein in Trichosporon asahii: studied in [Kumari 2015]
Natural substrates and products in Trichosporon asahii: triacylglycerol + H2O -> diacylglycerol + a carboxylate [Kumari 2015]
Substrates and products in Trichosporon asahii: 4-nitrophenyl palmitate + H2O -> 4-nitrophenol + palmitate [Kumari 2015]; the enzyme reveals mid- to long- chain specificity for 4-nitrophenyl esters and triacylglycerols, with highest specificity on C-12 followed by C-14, C-16, and C-18. The enzyme shows (S)-selectivity in 1,4-dioxane and 2-propanol and (R)-selectivity in hexane during chiral separation of (+/-)1-phenylethanol by esterification [Kumari 2015]
Metals and ions in Trichosporon asahii: Mg2+ (activated by Mg2+ ions (20 mM), about 140% activity at 25 mM Mg2+) [Kumari 2015]
Inhibitors (-) in Trichosporon asahii: EDTA (almost complete inhibition at 10 mM) [Kumari 2015]
Subunits in Trichosporon asahii: x * 54000, SDS-PAGE [Kumari 2015]
Molecular weight in Trichosporon asahii: 54000 Da (x * 54000, SDS-PAGE) [Kumari 2015]
pH optimum in Trichosporon asahii: 8 [Kumari 2015]
pH range in Trichosporon asahii: 6-11 (about 58% activity at pH 6.0, about 90% activity at pH 7.0, 100% activity at pH 9.0, about 78% activity at pH 10.0, about 60% activity at pH 11.0) [Kumari 2015]
Temperature optimum in Trichosporon asahii: 50 °C [Kumari 2015]
Temperature range in Trichosporon asahii: 10-70 °C (about 80% activity at 10°C, about 85% activity at 20°C, about 90% activity at 30°C, about 97% activity at 40°C, 100% activity at 50°C, about 90% activity at 60°C, about 55% activity at 70°C) [Kumari 2015]
Cloning in Trichosporon asahii: expressed in Pichia pastoris X-33 cells [Kumari 2015]
Purification in Trichosporon asahii: Ni2+-NTA affinity column chromatography, and gel filtration [Kumari 2015]
Names used in Trichosporon asahii: TALipC [Kumari 2015]

Protein in Chlamydomonas reinhardtii: studied in [Li 2012]
Natural substrates and products in Chlamydomonas reinhardtii: triacylglycerol + H2O -> diacylglycerol + a carboxylate [Li 2012]
Substrates and products in Chlamydomonas reinhardtii: diacylglycerol-N,N,N-trimethylhomoserine + H2O -> ? [Li 2012]; digalactosyldiacylglycerol + H2O -> ? [Li 2012]; monogalactosyldiacylglycerol + H2O -> ? [Li 2012]; olive oil + H2O -> ? [Li 2012]; phosphatidylethanolamine + H2O -> ? [Li 2012]; phosphatidylglycerol + H2O -> ? [Li 2012]
Function in Chlamydomonas reinhardtii: metabolism (the enzyme facilitates triacylglycerol turnover in Chlamydomonas primarily by degrading the diacylglycerol presumably generated from triacylglycerol hydrolysis) [Li 2012]
Subunits in Chlamydomonas reinhardtii: x * 65000, SDS-PAGE [Li 2012]
Molecular weight in Chlamydomonas reinhardtii: 65000 Da (x * 65000, SDS-PAGE) [Li 2012]
Cloning in Chlamydomonas reinhardtii: expressed in Escherichia coli BL21-CodonPlus cells [Li 2012]
Purification in Chlamydomonas reinhardtii: Ni-NTA column chromatography [Li 2012]
Names used in Chlamydomonas reinhardtii: Lip1 [Li 2012]; TAGL [Li 2012]

Protein in Trichoderma reesei: TRIREDRAFT_60489 (G0RH85) [Roussel 2014]
Substrates and products in Trichoderma reesei: olive oil + H2O -> ? [Roussel 2014]; tributyrin + 3 H2O -> glycerol + 3 butyrate [Roussel 2014]; vinyl butyrate + H2O -> ? [Roussel 2014]
Metals and ions in Trichoderma reesei: CaCl2 (no absolute requirement for CaCl2 for lipase activity (65% of maximum activity in the absence of calcium), but maximum activity is measured in the presence of 4 mM CaCl2) [Roussel 2014]
Inhibitors (-) in Trichoderma reesei: C11Y4 phosphonate (in the absence of surfactant, the rate of cutinase inhibition is very low. The addition of beta-octylglucoside is required to trigger the inhibition of cutinase, which is completely inactivated after 60 min) [Roussel 2014]; E600 (in the absence of surfactant, no inhibition is observed with E600. The addition of beta-octylglucoside is required to trigger the inhibition of cutinase, which is completely inactivated after 12 min) [Roussel 2014]
Post-translational modification in Trichoderma reesei: proteolytic modification (cleavage of a propeptide) [Roussel 2014]
Molecular weight in Trichoderma reesei: 23748 Da (matrix-assisted laser desorption-ionization/time-of-flight mass spectrometry) [Roussel 2014]
pH optimum in Trichoderma reesei: 6 (using tributyrin as substrate at 37 °C, the enzyme shows optimum activity at pH 6 in the presence of 1 mM sodium taurodeoxycholate and 4 mM CaCl2) [Roussel 2014]
pH stability in Trichoderma reesei: 4-7 (over 80% of the initial activity is retained between pH 4.0 and pH 7.4 after 20 h at 50°C) [Roussel 2014]
Thermal stability in Trichoderma reesei: 50 °C (pH 5.0, 20 h, less than 20% loss of activity) [Roussel 2014]; 60 °C (pH 5.0, 1 h, less than 20% loss of activity) [Roussel 2014]
Crystal structure in Trichoderma reesei: sitting-drop vapor diffusion method, the structure of a cutinase in native and inhibitor-bound conformations is reported [Roussel 2014]
Renaturation in Trichoderma reesei: after unfolding cutinase at 80°C, cooling at 20°C restores the initial conformation [Roussel 2014]

Protein in Staphylococcus epidermidis: strain RP 62A, strain 9 [Sharma 2001]
Substrates and products in Staphylococcus epidermidis: tributyrin + H2O -> dibutyrin + butyrate [Sharma 2001]
Metals and ions in Staphylococcus epidermidis: Ca2+ (native enzyme, required for activity) [Sharma 2001]
Post-translational modification in Staphylococcus epidermidis: strain 9 contains an enzyme which is organized as a preproenzyme [Sharma 2001]
Subunits in Staphylococcus epidermidis: dimer (1 * 35000 + 1 * 46000, recombinant enzyme, SDS-PAGE) [Sharma 2001]
Molecular weight in Staphylococcus epidermidis: 35000 Da (1 * 35000 + 1 * 46000, recombinant enzyme, SDS-PAGE) [Sharma 2001]; 46000 Da (1 * 35000 + 1 * 46000, recombinant enzyme, SDS-PAGE) [Sharma 2001]; 80000-90000 Da (recombinant enzyme, gel filtration and native PAGE) [Sharma 2001]
pH optimum in Staphylococcus epidermidis: 6 (native enzyme) [Sharma 2001]
Cloning in Staphylococcus epidermidis: expression in Saccharomyces cerevisiae, mature enzyme encoded by gene geh SE1 is overexpressed in Escherichia coli as N-terminally HIs-tagged enzyme [Sharma 2001]
Purification in Staphylococcus epidermidis: native enzyme to homogeneity, recombinant enzyme rROL from Saccharomyces cerevisiae, recombinant His-tagged mature enzyme [Sharma 2001]
Application in Staphylococcus epidermidis: synthesis (synthesis of enantiopure compounds by chemo-, regio-, and stereoselective transformations, catalysation of hydrolysis of water-immiscible triglycerides at water-liquid interface, transesterifications) [Sharma 2001]
Names used in Staphylococcus epidermidis: lipase [Sharma 2001]

Protein in Lysinibacillus sphaericus: studied in [Joseph 2008]
Molecular weight in Lysinibacillus sphaericus: 40000 Da (SDS-PAGE) [Joseph 2008]
pH optimum in Lysinibacillus sphaericus: 8 [Joseph 2008]
Temperature optimum in Lysinibacillus sphaericus: 15 °C [Joseph 2008]
pH stability in Lysinibacillus sphaericus: 8 (stable at pH 8) [Joseph 2008]
Thermal stability in Lysinibacillus sphaericus: 30 °C (stable at 30°C) [Joseph 2008]
Purification in Lysinibacillus sphaericus: DEAE cellulose column chromatography [Joseph 2008]
Application in Lysinibacillus sphaericus: biofuel production (conversion of degummed soybean oil to biodiesel fuel, synthesis of lipase-catalyzed biodiesel) [Joseph 2008]; detergent (detergents and cold water washing, production of alpha-butylglucoside lactate by transesterification for cosmetics) [Joseph 2008]; environmental protection (degradation of lipid wastes, bioremediation and bioaugumentation, removal of solid and water pollution by hydrocarbons, oils and lipids) [Joseph 2008]; food industry (protein polymerization and gelling in fish, improvement in food texture, flavor modification, production of fatty acids and interestrification of fats) [Joseph 2008]; synthesis (synthesis of arylaliphatic glycolipids, ethyl esterification of docosahexaenoic acid to ethyl docosahexaenoate, synthesis of citronellol laurate from citronellol and lauric acid, optically active ester synthesis, ester synthesis, desymmetrization and production of peracids, organic synthesis of chiral intermediates, synthesis of butyl caprylate in n-heptane, synthesis of butyl lactate by transesterification, synthesis of amide) [Joseph 2008]
Names used in Lysinibacillus sphaericus: triacylglycerol acyl hydrolase [Joseph 2008]

Protein in Microbacterium phyllosphaerae: studied in [Joseph 2008]
Molecular weight in Microbacterium phyllosphaerae: 42000 Da [Joseph 2008]
pH optimum in Microbacterium phyllosphaerae: 8 [Joseph 2008]
Temperature optimum in Microbacterium phyllosphaerae: 20 °C [Joseph 2008]
pH stability in Microbacterium phyllosphaerae: 8 (stable at pH 8) [Joseph 2008]
Thermal stability in Microbacterium phyllosphaerae: 35 °C (stable at 35°C) [Joseph 2008]
Purification in Microbacterium phyllosphaerae: DEAE cellulose column chromatography [Joseph 2008]
Application in Microbacterium phyllosphaerae: biofuel production (conversion of degummed soybean oil to biodiesel fuel, synthesis of lipase-catalyzed biodiesel) [Joseph 2008]; detergent (detergents and cold water washing, production of alpha-butylglucoside lactate by transesterification for cosmetics) [Joseph 2008]; environmental protection (degradation of lipid wastes, bioremediation and bioaugumentation, removal of solid and water pollution by hydrocarbons, oils and lipids) [Joseph 2008]; food industry (protein polymerization and gelling in fish, improvement in food texture, flavor modification, production of fatty acids and interestrification of fats) [Joseph 2008]; synthesis (synthesis of arylaliphatic glycolipids, ethyl esterification of docosahexaenoic acid to ethyl docosahexaenoate, synthesis of citronellol laurate from citronellol and lauric acid, optically active ester synthesis, ester synthesis, desymmetrization and production of peracids, organic synthesis of chiral intermediates, synthesis of butyl caprylate in n-heptane, synthesis of butyl lactate by transesterification, synthesis of amide) [Joseph 2008]
Names used in Microbacterium phyllosphaerae: triacylglycerol acyl hydrolase [Joseph 2008]

Protein in Camelus dromedarius: studied in [Jemel 2009]
Substrates and products in Camelus dromedarius: dicaprin + H2O -> caprin + caprate (hydrolyses more efficiently the 2,3-sn-dicaprin isomer than the 1,2-sn-dicaprin and the 1,3-sndicaprin monolayers) [Jemel 2009]; olive oil + H2O -> ? [Jemel 2009]; tributyrin + H2O -> dibutyrin + butyrate [Jemel 2009]; trioctanoin + H2O -> dioctanoin + octanoate [Jemel 2009]; triolein + H2O -> diolein + oleate [Jemel 2009]
KM in Camelus dromedarius: 5.5 mM for tributyrin (at pH 8.5 and 37°C) [Jemel 2009]; 11 mM for trioctanoin (at pH 8.5 and 37°C) [Jemel 2009]
kcat in Camelus dromedarius: 2416 s-1 for trioctanoin (at pH 8.5 and 37°C) [Jemel 2009]; 4333 s-1 for tributyrin (at pH 8.5 and 37°C) [Jemel 2009]
Source tissue in Camelus dromedarius: pancreas [Jemel 2009]
Names used in Camelus dromedarius: glycerol ester hydrolase [Jemel 2009]; lipase [Jemel 2009]

Protein in Jacaranda mimosifolia: B0FTZ8 (fragment) [Kram 2008]
Substrates and products in Jacaranda mimosifolia: 4-nitrophenyl butyrate + H2O -> 4-nitrophenol + butyrate [Kram 2008]; Tween 20 + H2O -> ? [Kram 2008]; Tween 80 + H2O -> ? [Kram 2008]
Source tissue in Jacaranda mimosifolia: nectar [Kram 2008]
Molecular weight in Jacaranda mimosifolia: 37000 Da (mature recombinant protein, SDS-PAGE) [Kram 2008]; 37360 Da (predicted molecular mass of mature native enzyme) [Kram 2008]; 43000 Da (mature native enzyme, SDS-PAGE) [Kram 2008]
pI in Jacaranda mimosifolia: 4.83 (predicted pI-value of mature native enzyme) [Kram 2008]
Cloning in Jacaranda mimosifolia: expressed in Escherichia coli BL21 (DE3) cells [Kram 2008]
Names used in Jacaranda mimosifolia: GDSL lipase [Kram 2008]; nectar protein 1 [Kram 2008]; NP1 [Kram 2008]

Protein in Streptomyces sp.: studied in [Cho 2012]
Substrates and products in Streptomyces sp.: 4-nitrophenyl palmitate + H2O -> 4-nitrophenol + palmitate (preferred substrate) [Cho 2012]
KM in Streptomyces sp.: 0.24 mM for 4-nitrophenyl palmitate (pH 7.0, 40°C) [Cho 2012]
Subunits in Streptomyces sp.: x * 17000, SDS-PAGE [Cho 2012]
Molecular weight in Streptomyces sp.: 17000 Da (x * 17000, SDS-PAGE) [Cho 2012]
pH optimum in Streptomyces sp.: 7 [Cho 2012]
Temperature optimum in Streptomyces sp.: 40 °C [Cho 2012]
pH stability in Streptomyces sp.: 5-8 [Cho 2012]
Thermal stability in Streptomyces sp.: 50 °C (the enzyme is stable below 50°C) [Cho 2012]
Purification in Streptomyces sp.: Sepharose CL-6B column chromatography [Cho 2012]
Application in Streptomyces sp.: biofuel production (LP326 catalyzes biodiesel production using methanol and various oils) [Cho 2012]
Names used in Streptomyces sp.: lipase [Cho 2012]; LP326 [Cho 2012]

Protein in Penicillium verrucosum: studied in [Kempka 2008]
Substrates and products in Penicillium verrucosum: cane molasse + H2O -> ? [Kempka 2008]; castor oil + H2O -> ? [Kempka 2008]; corn oil + H2O -> ? [Kempka 2008]; corn steep liquor + H2O -> ? [Kempka 2008]; olive oil + H2O -> ? [Kempka 2008]; soybean bran + H2O -> ? [Kempka 2008]; soybean oil + H2O -> ? [Kempka 2008]; yeast hydrolysate + H2O -> ? [Kempka 2008]
pH optimum in Penicillium verrucosum: 7 (crude enzymatic extract) [Kempka 2008]
Temperature optimum in Penicillium verrucosum: 30-45 °C (crude enzymatic extract) [Kempka 2008]
Names used in Penicillium verrucosum: lipase [Kempka 2008]

Protein in Aeromonas sp.: studied in [Joseph 2008]
Substrates and products in Aeromonas sp.: medium chain acyl group p-nitrophenyl esters are good substrate, increased activity with detergents [Joseph 2008]
Molecular weight in Aeromonas sp.: 50000 Da (SDS-PAGE) [Joseph 2008]
Temperature optimum in Aeromonas sp.: 35 °C [Joseph 2008]
Thermal stability in Aeromonas sp.: 50 °C (stable at 50°C) [Joseph 2008]
Purification in Aeromonas sp.: QAE-Sephadex gel filtration [Joseph 2008]
Application in Aeromonas sp.: biofuel production (conversion of degummed soybean oil to biodiesel fuel, synthesis of lipase-catalyzed biodiesel) [Joseph 2008]; detergent (detergents and cold water washing, production of alpha-butylglucoside lactate by transesterification for cosmetics) [Joseph 2008]; environmental protection (degradation of lipid wastes, bioremediation and bioaugumentation, removal of solid and water pollution by hydrocarbons, oils and lipids) [Joseph 2008]; food industry (protein polymerization and gelling in fish, improvement in food texture, flavor modification, production of fatty acids and interestrification of fats) [Joseph 2008]; synthesis (synthesis of arylaliphatic glycolipids, ethyl esterification of docosahexaenoic acid to ethyl docosahexaenoate, synthesis of citronellol laurate from citronellol and lauric acid, optically active ester synthesis, ester synthesis, desymmetrization and production of peracids, organic synthesis of chiral intermediates, synthesis of butyl caprylate in n-heptane, synthesis of butyl lactate by transesterification, synthesis of amide) [Joseph 2008]
Names used in Aeromonas sp.: triacylglycerol acyl hydrolase [Joseph 2008]

Protein in Staphylococcus aureus: studied in [Rollof 1987]
Substrates and products in Staphylococcus aureus: trioleoylglycerol + H2O -> oleic acid + ? [Rollof 1987]
Localisation in Staphylococcus aureus: cytosol [Rollof 1987]; extracellular [Rollof 1987]
Subunits in Staphylococcus aureus: oligomer (x * 43000, SDS-PAGE) [Rollof 1987]
Molecular weight in Staphylococcus aureus: 43000 Da (x * 43000, SDS-PAGE) [Rollof 1987]; 110000 Da (gel filtration) [Rollof 1987]
Temperature optimum in Staphylococcus aureus: 33 °C [Rollof 1987]
Thermal stability in Staphylococcus aureus: 20 °C (room temperature, stable for at least 2 days) [Rollof 1987]; 60 °C (10 min, less than 10% loss of activity) [Rollof 1987]; 80 °C (10 min, nearly complete loss of activity) [Rollof 1987]

Protein in Pseudomonas oleovorans: strain F-111, strain KKA-5 [Sharma 2001]
Substrates and products in Pseudomonas oleovorans: tributyrin + H2O -> dibutyrin + butyrate [Sharma 2001]
Metals and ions in Pseudomonas oleovorans: Mg2+ (required for strain F-111 and KKA-5, maximal enzyme production of strain KKA-5 at 0.8 M Mg2+) [Sharma 2001]; Ca2+-concentration does not affect the enzyme production [Sharma 2001]
Inhibitors (-) in Pseudomonas oleovorans: Fe3+ (60% inhibition at 1 mM) [Sharma 2001]; no inhibition by Ca2+, Hg2+, Zn2+, Mn2+, Cu2+, Mg2+, Co2+, Cd2+, Pb2+, EDTA, and o-phenanthrolin [Sharma 2001]
Localisation in Pseudomonas oleovorans: extracellular [Sharma 2001]
Source tissue in Pseudomonas oleovorans: medium conditions for the cell culture [Sharma 2001]
pH range in Pseudomonas oleovorans: 6-10 (strain F-111) [Sharma 2001]
Temperature optimum in Pseudomonas oleovorans: 40 °C (strain F-111) [Sharma 2001]
Names used in Pseudomonas oleovorans: lipase [Sharma 2001]

Protein in Rhodotorula glutinis: studied in [Sharma 2001]
Substrates and products in Rhodotorula glutinis: 4-nitrophenyl butyrate + H2O -> 4-nitrophenol + butyrate [Sharma 2001]; 4-nitrophenyl laurate + H2O -> 4-nitrophenol + laurate [Sharma 2001]; tributyrin + H2O -> dibutyrin + butyrate [Sharma 2001]
KM in Rhodotorula glutinis: 0.7 mM for 4-nitrophenyl laurate [Sharma 2001]; 2.7 mM for 4-nitrophenyl butyrate [Sharma 2001]
pH optimum in Rhodotorula glutinis: 7.5 [Sharma 2001]
Thermal stability in Rhodotorula glutinis: 45 °C (half-life 45 min) [Sharma 2001]; 55 °C (half-life 11.8 min) [Sharma 2001]
Application in Rhodotorula glutinis: synthesis (synthesis of enantiopure compounds by chemo-, regio-, and stereoselective transformations, catalysation of hydrolysis of water-immiscible triglycerides at water-liquid interface, transesterifications) [Sharma 2001]
Names used in Rhodotorula glutinis: lipase [Sharma 2001]

Protein in Manduca sexta: studied in [Patel 2006]
Natural substrates and products in Manduca sexta: triacylglycerol + H2O -> diacylglycerol + a carboxylate (the enzyme is involved in adipokinetic hormone-induced mobilization of fat body triglyceride stores in Manduca sexta, protein kinase A phosphorylates and activates the TG-lipase substrate, the lipid droplets, protein kinase A also phosphorylates the lipase, but does not directly activate it, overview) [Patel 2006]
Substrates and products in Manduca sexta: triacylglycerol + H2O -> diacylglycerol + a carboxylate [Patel 2006]; triolein + H2O -> diolein + oleate [Patel 2006]
Activators (+) in Manduca sexta: protein kinase A phosphorylates and activates the TG-lipase substrate, the lipid droplets, PKA also phosphorylates the lipase, but does not directly activate it, overview, the changes induced by adipokinetic hormone on the lipid droplets contribute with an approximately 2fold increase to the overall rate of lipolysis [Patel 2006]
Localisation in Manduca sexta: cytosol [Patel 2006]
Source tissue in Manduca sexta: fat body [Patel 2006]
Post-translational modification in Manduca sexta: phosphoprotein (protein kinase A phosphorylates the TG-lipase, while it does not directly activate it, but activates the lipid droplet substrate, also increasing enzyme activity that way, overview) [Patel 2006]
pH optimum in Manduca sexta: 7.9 (assay at) [Patel 2006]
Temperature optimum in Manduca sexta: 37 °C (assay at) [Patel 2006]
Names used in Manduca sexta: TG-lipase [Patel 2006]

Protein in Pseudoalteromonas sp.: studied in [Joseph 2008]
Molecular weight in Pseudoalteromonas sp.: 85000 Da [Joseph 2008]
pH optimum in Pseudoalteromonas sp.: 7-8 [Joseph 2008]
Temperature optimum in Pseudoalteromonas sp.: 20-30 °C [Joseph 2008]
Thermal stability in Pseudoalteromonas sp.: 4 °C (enzyme is 60% active at 4°C) [Joseph 2008]
Application in Pseudoalteromonas sp.: biofuel production (conversion of degummed soybean oil to biodiesel fuel, synthesis of lipase-catalyzed biodiesel) [Joseph 2008]; detergent (detergents and cold water washing, production of alpha-butylglucoside lactate by transesterification for cosmetics) [Joseph 2008]; environmental protection (degradation of lipid wastes, bioremediation and bioaugumentation, removal of solid and water pollution by hydrocarbons, oils and lipids) [Joseph 2008]; food industry (protein polymerization and gelling in fish, improvement in food texture, flavor modification, production of fatty acids and interestrification of fats) [Joseph 2008]; synthesis (synthesis of arylaliphatic glycolipids, ethyl esterification of docosahexaenoic acid to ethyl docosahexaenoate, synthesis of citronellol laurate from citronellol and lauric acid, optically active ester synthesis, ester synthesis, desymmetrization and production of peracids, organic synthesis of chiral intermediates, synthesis of butyl caprylate in n-heptane, synthesis of butyl lactate by transesterification, synthesis of amide) [Joseph 2008]
Names used in Pseudoalteromonas sp.: triacylglycerol acyl hydrolase [Joseph 2008]

Protein in Serratia marcescens ECU1010: studied in [Zhao 2008, Wang 2010]
Substrates and products in Serratia marcescens ECU1010: 4-nitrophenyl acetate + H2O -> 4-nitrophenol + acetate [Zhao 2008]; 4-nitrophenyl butyrate + H2O -> 4-nitrophenol + butyrate [Zhao 2008]; 4-nitrophenyl hexanoate + H2O -> 4-nitrophenol + hexanoate [Zhao 2008]; 4-nitrophenyl propionate + H2O -> 4-nitrophenol + propionate [Zhao 2008]; does not hydolyze propylene carbonate [Zhao 2008]; 4-nitrophenyl acetate + H2O -> 4-nitrophenol + acetate (worst substrate, less than 5% activity compared to 4-nitrophenyl laurate) [Wang 2010]; 4-nitrophenyl butyrate + H2O -> 4-nitrophenol + butyrate (about 10% activity compared to 4-nitrophenyl laurate) [Wang 2010]; 4-nitrophenyl decanoate + H2O -> 4-nitrophenol + decanoate (about 30% activity compared to 4-nitrophenyl laurate) [Wang 2010]; 4-nitrophenyl palmitate + H2O -> 4-nitrophenol + palmitate (about 30% activity compared to 4-nitrophenyl laurate) [Wang 2010]; 4-nitrophenyl propionate + H2O -> 4-nitrophenol + propionate (about 5% activity compared to 4-nitrophenyl laurate) [Wang 2010]

Protein in Hyphopichia burtonii: studied in [Sharma 2001]
Substrates and products in Hyphopichia burtonii: tributyrin + H2O -> dibutyrin + butyrate [Sharma 2001]
Subunits in Hyphopichia burtonii: monomer (1 * 51000, SDS-PAGE) [Sharma 2001]
Molecular weight in Hyphopichia burtonii: 51000 Da (gel filtration) [Sharma 2001]
pH optimum in Hyphopichia burtonii: 6.5 [Sharma 2001]
Temperature optimum in Hyphopichia burtonii: 45 °C [Sharma 2001]
pI in Hyphopichia burtonii: 5.8 (isoelectric focusing) [Sharma 2001]
Purification in Hyphopichia burtonii: to homogeneity [Sharma 2001]
Application in Hyphopichia burtonii: synthesis (synthesis of enantiopure compounds by chemo-, regio-, and stereoselective transformations, catalysation of hydrolysis of water-immiscible triglycerides at water-liquid interface, transesterifications) [Sharma 2001]
Names used in Hyphopichia burtonii: lipase [Sharma 2001]

References:
[Rollof 1987] Rollof, J.; Hedström, S.A.; Nilsson-Ehle, P. Purification and characterization of a lipase from Staphylococcus aureus (1987), Biochim. Biophys. Acta, 921, 364-369.
[Sharma 2001] Sharma, R.; Chisti, Y.; Banerjee, U.C. Production, purification, characterization, and applications of lipases (2001), Biotechnol. Adv., 19, 627-662.
[Fucinos 2005] Fucinos, P.; Abadin, C.M.; Sanroman, A.; Longo, M.A.; Pastrana, L.; Rua, M.L. Identification of extracellular lipases/esterases produced by Thermus thermophilus HB27: Partial purification and preliminary biochemical characterisation (2005), J. Biotechnol., 117, 233-241.
[Sagiroglu 2005] Sagiroglu, A.; Arabaci, N. Sunflower seed lipase: extraction, purification, and characterization (2005), Prep. Biochem. Biotechnol., 35, 37-51.
[Patel 2006] Patel, R.T.; Soulages, J.L.; Arrese, E.L. Adipokinetic hormone-induced mobilization of fat body triglyceride stores in Manduca sexta: role of TG-lipase and lipid droplets (2006), Arch. Insect Biochem. Physiol., 63, 73-81.
[Cherif 2007] Cherif, S.; Fendri, A.; Miled, N.; Trabelsi, H.; Mejdoub, H.; Gargouri, Y. Crab digestive lipase acting at high temperature: purification and biochemical characterization (2007), Biochimie, 89, 1012-1018.
[Kempka 2008] Kempka, A.P.; Lipke, N.L.; da Luz Fontoura Pinheiro, T.; Menoncin, S.; Treichel, H.; Freire, D.M.; Di Luccio, M.; de Oliveira, D. Response surface method to optimize the production and characterization of lipase from Penicillium verrucosum in solid-state fermentation (2008), Bioprocess Biosyst. Eng., 31, 119-125.
[Joseph 2008] Joseph, B.; Ramteke, P.W.; Thomas, G. Cold active microbial lipases: some hot issues and recent developments (2008), Biotechnol. Adv., 26, 457-470.
[Jemel 2009] Jemel, I.; Fendri, A.; Gargouri, Y.; Bezzine, S. Kinetic properties of dromedary pancreatic lipase: A comparative study on emulsified and monomolecular substrate (2009), Colloids Surf. B Biointerfaces, 70, 238-242.
[Chen 2008b] Chen, S.; Tong, X.; Woodard, R.W.; Du, G.; Wu, J.; Chen, J. Identification and characterization of bacterial cutinase (2008), J. Biol. Chem., 283, 25854-25862.
[Kram 2008] Kram, B.W.; Bainbridge, E.A.; Perera, M.A.; Carter, C. Identification, cloning and characterization of a GDSL lipase secreted into the nectar of Jacaranda mimosifolia (2008), Plant Mol. Biol., 68, 173-183.
[Zhao 2008] Zhao, L.; Xu, J.; Zhao, J.; Pan, J.; Wang, Z. Biochemical properties and potential applications of an organic solvent-tolerant lipase isolated from Serratia marcescens ECU1010 (2008), Process Biochem., 43, 626-633.
[Wang 2010] Wang, Y.; Zhao, J.; Xu, J.H.; Fan, L.Q.; Li, S.X.; Zhao, L.L.; Mao, X.B. Significantly improved expression and biochemical properties of recombinant Serratia marcescens lipase as robust biocatalyst for kinetic resolution of chiral ester (2010), Appl. Biochem. Biotechnol., 162, 2387-2399.
[Cho 2012] Cho, S.S.; Park, D.J.; Simkhada, J.R.; Hong, J.H.; Sohng, J.K.; Lee, O.H.; Yoo, J.C. A neutral lipase applicable in biodiesel production from a newly isolated Streptomyces sp. CS326 (2012), Bioprocess Biosyst. Eng., 35, :227-234.
[Kumari 2015] Kumari, A.; Gupta, R. Functional characterization of a novel aspartic acid rich lipase, TALipC, from Trichosporon asahii MSR54: solvent-dependent enantio inversion during esterification of 1-phenylethanol (2015), Biotechnol. Lett., 37, 121-130.
[Li 2012] Li, X.; Benning, C.; Kuo, M.H. Rapid triacylglycerol turnover in Chlamydomonas reinhardtii requires a lipase with broad substrate specificity (2012), Eukaryot. Cell, 11, 1451-1462.
[Roussel 2014] Roussel, A.; Amara, S.; Nyyssölä, A.; Mateos-Diaz, E.; Blangy, S.; Kontkanen, H.; Westerholm-Parvinen, A.; Carrière, F.; Cambillau, C. A cutinase from Trichoderma reesei with a lid-covered active site and kinetic properties of true lipases (2014), J. Mol. Biol., 426, 3757-3772 .